Pathway: L-lysine biosynthesis via DAP pathway
Organism: Bartonella bacilliformis (strain ATCC 35685 / KC583 / Herrer 020/F12,63)

Class: Amino-acid biosynthesis

Sub-pathway: (S)-tetrahydrodipicolinate from L-aspartate
Step 3 of 4: 4-hydroxy-tetrahydrodipicolinate synthase, gene dapA (BARBAKC583_0464), UniProt A1US27, EC 4.3.3.7
  L-aspartate 4-semialdehyde + pyruvate = (2S,4S)-4-hydroxy-2,3,4,5-tetrahydrodipicolinate + H2O + H(+) [RHEA:34171]
  Location: Cytoplasm
  Function: Catalyzes the condensation of (S)-aspartate-beta-semialdehyde [(S)-ASA] and pyruvate to 4-hydroxy-tetrahydrodipicolinate (HTPA).
  Evidence for the pathway: by sequence model
Step 4 of 4: 4-hydroxy-tetrahydrodipicolinate reductase, gene dapB (BARBAKC583_1051), UniProt A1UTM3, EC 1.17.1.8
  (S)-2,3,4,5-tetrahydrodipicolinate + NAD(+) + H2O = (2S,4S)-4-hydroxy-2,3,4,5-tetrahydrodipicolinate + NADH + H(+) [RHEA:35323]
  (S)-2,3,4,5-tetrahydrodipicolinate + NADP(+) + H2O = (2S,4S)-4-hydroxy-2,3,4,5-tetrahydrodipicolinate + NADPH + H(+) [RHEA:35331]
  Location: Cytoplasm
  Function: Catalyzes the conversion of 4-hydroxy-tetrahydrodipicolinate (HTPA) to tetrahydrodipicolinate.
  Evidence for the pathway: by sequence model

Sub-pathway: LL-2,6-diaminopimelate from (S)-tetrahydrodipicolinate (succinylase route)
Step 1 of 3: 2,3,4,5-tetrahydropyridine-2,6-dicarboxylate N-succinyltransferase, gene dapD (BARBAKC583_1323), UniProt A1UUB8, EC 2.3.1.117
  (S)-2,3,4,5-tetrahydrodipicolinate + succinyl-CoA + H2O = (S)-2-succinylamino-6-oxoheptanedioate + CoA [RHEA:17325]
  Location: Cytoplasm
  Evidence for the pathway: by sequence model
Step 3 of 3: Succinyl-diaminopimelate desuccinylase, gene dapE (BARBAKC583_1338), UniProt A1UUD2, EC 3.5.1.18
  N-succinyl-(2S,6S)-2,6-diaminopimelate + H2O = (2S,6S)-2,6-diaminopimelate + succinate [RHEA:22608]
  Cofactors: Zn(2+), Co(2+)
  Evidence for the pathway: by sequence model

Sub-pathway: DL-2,6-diaminopimelate from LL-2,6-diaminopimelate
Step 1 of 1: Diaminopimelate epimerase, gene dapF (BARBAKC583_0019), UniProt A1UQV5, EC 5.1.1.7
  (2S,6S)-2,6-diaminopimelate = meso-2,6-diaminopimelate [RHEA:15393]
  Location: Cytoplasm
  Evidence for the pathway: by sequence model
